# ADGRB1
Class: G protein-coupled receptor
Family: Adhesion Class GPCRs
Genes: human ADGRB1; mouse Adgrb1; rat Adgrb1

Ligands:
1. Endogenous: phosphatidylserine (agonist; human; PMID 17960134)